SNORD115-28 (Homo sapiens): relations recorded in Comparative Toxicogenomics Database

SNORD115-28 is affected by valproic acid [PMID 29154799].